Pathway figure: Response to pathway inhibitors of tumor cells depends on the mechanism of pathway activation
Paper: Can Systems Biology Understand Pathway Activation? Gene Expression Signatures as Surrogate Markers for Understanding the Complexity of Pathway Activation. Hiraku Itadani, et al. Curr Genomics. 2008 Aug;9(5):349-360. PMC2694555, F3

Caption: Response to pathway inhibitors of tumor cells depends on the mechanism of pathway activation. (a) Tumor cells with EGFR mutation are sensitive to EGFR inhibitor gefitinib or erlotinib, whereas those with RAS mutation are resistant to the same drug, because RAF-MEK-ERK signaling is not inhibited by the drugs. (b) When the PI3K pathway is hyperactivated by PI3K mutation or by PTEN loss, tumor cells are sensitive to rapamycin, which inhibits mTOR downstream of the pathway. However, the HER2 inhibitor Herceptin cannot stop the deregulated signal, because it does not inhibit hyperactivation downstream.
